7-oxoheptanoic acid (cpd15829) in ModelSEED biochemistry

formula C7H11O3, charge -1, mass 143.0; SMILES O=CCCCCCC(=O)[O-]; InChIKey OOFMTFUTWFAVGC-UHFFFAOYSA-M

Synonyms: 7-Ketoheptanoic acid; 7-oxoheptanoate

KEGG C16590; MetaCyc CPD-338; BiGG 7ohp

Formed in:
- H+ + 2-oxooctanedioic acid <=> CO2 + 7-oxoheptanoic acid (rxn10437)
- H+ + 2-Oxosuberate => CO2 + 7-oxoheptanoic acid (rxn11855)
- 7-mercaptoheptanoic acid => 7-oxoheptanoic acid (rxn40206)
Consumed in:
- NADH + H+ + L-Cysteine + 7-oxoheptanoic acid <=> NAD + L-Serine + 7-mercaptoheptanoic acid (rxn10424)
- 3 H+ + H2S + 7-oxoheptanoic acid <=> H2O + 7-mercaptoheptanoic acid (rxn20684)
- H2S + 7-oxoheptanoic acid + Donor-H2 <=> H2O + 7-mercaptoheptanoic acid + Acceptor (rxn47224)